Automatic matches of the figure's words to Mus musculus gene names (unchecked): Epha4, Lfng, Tbx6, Ripply2, Maml1, Mesp2, Cor

Caption: Genetic pathways involved in the regulation of the Mesp2 pathway. (A) Mesp2 expression is activated by Notch signaling and Tbx6. Mesp2 then activates its downstream target genes such as Ripply2, EphA4, and L-fng. Ripply2 is involved in the suppression of Tbx6, which also leads to the suppression of Mesp2 transcription. EphA4 is implicated in the segregation process in the segmental border. L-fng acts on the Notch receptor, resulting in the repression of NICD. Mesp2 also acts on Maml1 to destabilize this protein. (B) The molecular mechanism of rostral–caudal patterning. Notch activity is required to confer caudal property on a somite. In the rostral compartment, Notch activation is suppressed by a Mesp2 function that destabilizes MamL1. S + 1, somite number 1; S0, forming somite; S − 1, somite number −1; PSM, presomitic mesoderm, CoR, transcriptional repressor complex; Mam, mastermindlike proteins.
Paper: The Synchrony and Cyclicity of Developmental Events. Yumiko Saga. Cold Spring Harb Perspect Biol. 2012 Apr;4(4):a008201. PMC3312677, F8
Pathway figure: Genetic pathways involved in the regulation of the Mesp2 pathway
